EC 2.1.1.132: precorrin-6B C(5,15)-methyltransferase (decarboxylating)

Reaction catalysed:
- precorrin-6B + 2 S-adenosyl-L-methionine = precorrin-8X + 2 S-adenosyl-L-homocysteine + CO2 + 3 H(+)
Other names: precorrin-6 methyltransferase; precorrin-6Y C(5,15)-methyltransferase (decarboxylating); precorrin-6Y methylase
Comments:
- The enzyme participates in the aerobic (late cobalt insertion) adenosylcobalamin biosynthesis pathway.
- The enzyme from the bacterium Pseudomonas denitrificans is a fusion protein with two active sites; one catalyzes the methylation at C-15 followed by decarboxylation of the C-12 acetate side chain, while the other catalyzes the methylation at C-5.
- The corresponding activities in the anaerobic adenosylcobalamin biosynthesis pathway are catalyzed by EC 2.1.1.196 and EC 2.1.1.289.
Class: Transferases (EC 2.-.-.-) > Transferring one-carbon groups (EC 2.1.-.-) > Methyltransferases (EC 2.1.1.-)
Rhea reactions: precorrin-6B + 2 S-adenosyl-L-methionine = precorrin-8X + 2 S-adenosyl-L-homocysteine + CO2 + 3 H(+) (RHEA:17477)
Pathways recorded on its proteins:
- Cofactor biosynthesis; adenosylcobalamin biosynthesis; cob(II)yrinate a,c-diamide from precorrin-2 (aerobic route) (4)

Swiss-Prot proteins (4 in 4 organisms):
- Mycobacterium tuberculosis (strain ATCC 25618 / H37Rv): cobL (P9WGA9)
- Mycobacterium tuberculosis (strain CDC 1551 / Oshkosh): cobL (P9WGA8)
- Pseudomonas aeruginosa (strain ATCC 15692 / DSM 22644 / CIP 104116 / JCM 14847 / LMG 12228 / 1C / PRS 101 / PAO1): cobL (Q9HZU0)
- Sinorhizobium sp: cobL (P21921)
